Equation: (20S)-ginsenoside Rd + UDP-alpha-D-glucose = (20S)-ginsenoside Rb1 + UDP + H(+)
Left side:
- (20S)-ginsenoside Rd [ginsenoside Rd]: CHEBI:67988; formula C48H82O18, charge 0; SMILES CC(C)=CCC[C@](C)(O[C@@H]1O[C@H](CO)[C@@H](O)[C@H](O)[C@H]1O)[C@H]1CC[C@]2(C)[C@@H]1[C@H](O)C[C@@H]1[C@@]3(C)CC[C@H](O[C@@H]4O[C@H](CO)[C@@H](O)[C@H](O)[C@H]4O[C@@H]4O[C@H](CO)[C@@H](O)[C@H](O)[C@H]4O)C(C)(C)[C@@H]3CC[C@]12C
- UDP-alpha-D-glucose [UDP-α-D-glucose(2−)]: CHEBI:58885; formula C15H22N2O17P2, charge -2; SMILES O=c1ccn([C@@H]2O[C@H](COP(=O)([O-])OP(=O)([O-])O[C@H]3O[C@H](CO)[C@@H](O)[C@H](O)[C@H]3O)[C@@H](O)[C@H]2O)c(=O)[nH]1
Right side:
- (20S)-ginsenoside Rb1 [ginsenoside Rb1]: CHEBI:67989; formula C54H92O23, charge 0; SMILES CC(C)=CCC[C@](C)(O[C@@H]1O[C@H](CO[C@@H]2O[C@H](CO)[C@@H](O)[C@H](O)[C@H]2O)[C@@H](O)[C@H](O)[C@H]1O)[C@H]1CC[C@]2(C)[C@@H]1[C@H](O)C[C@@H]1[C@@]3(C)CC[C@H](O[C@@H]4O[C@H](CO)[C@@H](O)[C@H](O)[C@H]4O[C@@H]4O[C@H](CO)[C@@H](O)[C@H](O)[C@H]4O)C(C)(C)[C@@H]3CC[C@]12C
- UDP [UDP(3−)]: CHEBI:58223; formula C9H11N2O12P2, charge -3; SMILES O=c1ccn([C@@H]2O[C@H](COP(=O)([O-])OP(=O)([O-])[O-])[C@@H](O)[C@H]2O)c(=O)[nH]1
- H(+) [hydron]: CHEBI:15378; formula H, charge 1; SMILES [H+]
Reaction SMILES (left to right): [H][C@]12C[C@@H](O)[C@]3([H])[C@@]([H])([C@](C)(CCC=C(C)C)O[C@@H]4O[C@H](CO)[C@@H](O)[C@H](O)[C@H]4O)CC[C@@]3(C)[C@]1(C)CC[C@@]1([H])C(C)(C)[C@@H](O[C@@H]3O[C@H](CO)[C@@H](O)[C@H](O)[C@H]3O[C@@H]3O[C@H](CO)[C@@H](O)[C@H](O)[C@H]3O)CC[C@]21C.O=C1C=CN([C@@H]2O[C@H](COP(=O)([O-])OP(=O)([O-])O[C@H]3O[C@H](CO)[C@@H](O)[C@H](O)[C@H]3O)[C@@H](O)[C@H]2O)C(=O)N1>>[H][C@]12C[C@@H](O)[C@]3([H])[C@@]([H])([C@](C)(CCC=C(C)C)O[C@@H]4O[C@H](CO[C@@H]5O[C@H](CO)[C@@H](O)[C@H](O)[C@H]5O)[C@@H](O)[C@H](O)[C@H]4O)CC[C@@]3(C)[C@]1(C)CC[C@@]1([H])C(C)(C)[C@@H](O[C@@H]3O[C@H](CO)[C@@H](O)[C@H](O)[C@H]3O[C@@H]3O[C@H](CO)[C@@H](O)[C@H](O)[C@H]3O)CC[C@]21C.O=C1C=CN([C@@H]2O[C@H](COP(=O)([O-])OP(=O)([O-])[O-])[C@@H](O)[C@H]2O)C(=O)N1.[H+]
Status: approved, chemically balanced.

Enzyme classification: EC 2.4.1.314, ginsenoside Rd glucosyltransferase
Cross-references: MetaCyc RXN-8887; KEGG R10607
Comment: Published in: Yue, C.-J. and Zhong J.-J. Purification and characterization of UDPG:ginsenoside Rd glucosyltransferase from suspended cells of Panax notoginseng. Process Biochem. 40 (2005) 3742-3748.
Rhea entry RHEA:20872.
